nitrate reduction II (assimilatory)

Organism: Arabidopsis thaliana
Source: AraCyc 15.0

Steps:
1. H+ + nitrate + NADH => nitrite + H2O + NAD+ (EC 1.7.1.1; NITRATE-REDUCTASE-NADH-RXN)
   enzyme: nitrate reductase, encoded by NIA1 (AT1G77760.1); cofactors: FAD, heme (cytochrome b5), MoCo; evidence: experimental, PMID 8510658, 3393528. Note: Like many other plant nitrate reductases (NRs), the Arabidopsis NR protein has three functional domains: a MoCo cofactor binding domain, a heme binding domain which is similar to the one contained in cytochrome b5 super family, and a FAD binding domain[PMID 3393528].
   enzyme: nitrate reductase, encoded by NIA2 (AT1G37130.1); cofactors: MoCo, heme (cytochrome b5), FAD; evidence: computational, experimental, PMID 8182055, 2905260, 1840922, 3393528. Note: Like many other plant nitrate reductases (NRs), the Arabidopsis NR protein has three functional domains: a MoCo cofactor binding domain, a heme binding domain which is similar to the one contained in cytochrome b5 super family, and a FAD binding domain[PMID 3393528].
2. nitrite + 6 reduced ferredoxin [iron-sulfur] cluster + 8 H+ => ammonium + 2 H2O + 6 oxidized ferredoxin [iron-sulfur] cluster (EC 1.7.7.1; FERREDOXIN--NITRITE-REDUCTASE-RXN)
   enzyme: ferredoxin-nitrite reductase, encoded by NiR (AT2G15620.1); located in chloroplast; evidence: computational
3. ammonium + L-glutamate + ATP => H+ + L-glutamine + ADP + phosphate (EC 6.3.1.2; GLUTAMINESYN-RXN)
   enzyme: glutamine synthetase, encoded by GLN1;1 (AT5G37600.1); Km ATP 300 µM, L-glutamate 11000 µM, ammonia 10 µM; located in cytosol; evidence: experimental, PMID 14757761
   enzyme: glutamine synthetase, encoded by GLN2 (AT5G35630.1); located in chloroplast, mitochondrion; evidence: experimental, PMID 15273293
   enzyme: glutamine synthetase, encoded by GLN1;2 (AT1G66200.3); Km ATP 1100 µM, L-glutamate 3800 µM, ammonia 2450 µM; located in cytosol; evidence: experimental, PMID 14757761
   enzyme: glutamate-ammonia ligase, encoded by GLN1;5 (AT1G48470.1); located in cytosol; evidence: author statement, computational, PMID 14757761
   enzyme: glutamine synthetase, encoded by GLN1;3 (AT3G17820.1); Km ATP 850 µM, L-glutamate 3900 µM, ammonia 1210 µM; located in cytosol; evidence: experimental, PMID 14757761
   enzyme: glutamine synthetase, encoded by GLN1;4 (AT5G16570.1); Km ATP 400 µM, L-glutamate 600 µM, ammonia 48 µM; located in cytosol; evidence: experimental, PMID 14757761
   enzyme: glutamate-ammonia ligase, encoded by AT3G53180.1; evidence: computational

Genes (11): NIA1, NIA2, NIR1, GSR 1, GS2, GSR2, GLN1;5, GLN1.3, GLN1;4, NodGS, FdC1

Identifier: PWY-381
Synonyms: nitrate assimilation
Pathway class: Nitrate Reduction
Evidence: experimental

Summary:
In plants, nitrate is an important source of nitrogen. Nitrate assimilation begins with the uptake of nitrate from the soil by the root. Root epidermal and cortical cells are the first to actively transport nitrate into their cytosols. Nitrate then crosses the endodermis of the root and is released into the xylem. After long distance transport up the xylem, nitrate is again actively transported into the cells of the leaf. Once in the cell, nitrate can be stored in the vacuole (due to toxicity) or reduced to nitrite by the enzyme nitrate reductase (NR). Nitrite is transported into the chloroplast, where it is reduced to ammonia by nitrite reductase (NiR). The final step of the pathway is the incorporation of ammonia into glutamine by glutamine synthetase.
